A KEGG ortholog group

Functional classification:
  KEGG Orthology (KO) > Not Included in Pathway or Brite > Poorly characterized > Function unknown

This ortholog is uncharacterized protein.
KEGG ortholog K09939

Cross-references:
  COG: COG3295
